Pathway: pyruvate fermentation to lactate
Organism: Halalkalibacterium halodurans (strain ATCC BAA-125 / DSM 18197 / FERM 7344 / JCM 9153 / C-125) (Bacillus halodurans)

Class: Fermentation

Sub-pathway: (S)-lactate from pyruvate
Step 1 of 1: L-lactate dehydrogenase, gene ldh (BH3937), UniProt Q9K5Z8, EC 1.1.1.27
  (S)-lactate + NAD(+) = pyruvate + NADH + H(+) [RHEA:23444]
  Regulation: Allosterically activated by fructose 1,6-bisphosphate (FBP).
  Location: Cytoplasm
  Function: Catalyzes the conversion of lactate to pyruvate.
  Evidence for the pathway: by sequence model
